Organism: Geotalea daltonii (strain DSM 22248 / JCM 15807 / FRC-32) (Geobacter daltonii)

Sub-pathway: 5-amino-1-(5-phospho-D-ribosyl)imidazole from N(2)-formyl-N(1)-(5-phospho-D-ribosyl)glycinamide
Step 2 of 2: Phosphoribosylformylglycinamidine cyclo-ligase, gene purM (Geob_2777), UniProt B9M1P4, EC 6.3.3.1
  2-formamido-N(1)-(5-O-phospho-beta-D-ribosyl)acetamidine + ATP = 5-amino-1-(5-phospho-beta-D-ribosyl)imidazole + ADP + phosphate + H(+) [RHEA:23032]
  Location: Cytoplasm
  Evidence for the pathway: by sequence model

Sub-pathway: 5-amino-1-(5-phospho-D-ribosyl)imidazole-4-carboxamide from 5-amino-1-(5-phospho-D-ribosyl)imidazole-4-carboxylate
Step 1 of 2: Phosphoribosylaminoimidazole-succinocarboxamide synthase, gene purC (Geob_3487), UniProt B9M5S1, EC 6.3.2.6
  5-amino-1-(5-phospho-D-ribosyl)imidazole-4-carboxylate + L-aspartate + ATP = (2S)-2-[5-amino-1-(5-phospho-beta-D-ribosyl)imidazole-4-carboxamido]succinate + ADP + phosphate + 2 H(+) [RHEA:22628]
  Evidence for the pathway: by sequence model

Sub-pathway: 5-formamido-1-(5-phospho-D-ribosyl)imidazole-4-carboxamide from 5-amino-1-(5-phospho-D-ribosyl)imidazole-4-carboxamide (10-formyl THF route)
Step 1 of 1: Bifunctional purine biosynthesis protein PurH, gene purH (Geob_1422), UniProt B9M4Q6, EC 2.1.2.3, 3.5.4.10
  (6R)-10-formyltetrahydrofolate + 5-amino-1-(5-phospho-beta-D-ribosyl)imidazole-4-carboxamide = 5-formamido-1-(5-phospho-D-ribosyl)imidazole-4-carboxamide + (6S)-5,6,7,8-tetrahydrofolate [RHEA:22192]
  IMP + H2O = 5-formamido-1-(5-phospho-D-ribosyl)imidazole-4-carboxamide [RHEA:18445]
  Evidence for the pathway: by sequence model

Sub-pathway: IMP from 5-formamido-1-(5-phospho-D-ribosyl)imidazole-4-carboxamide
Step 1 of 1: Bifunctional purine biosynthesis protein PurH, gene purH (Geob_1422), UniProt B9M4Q6, EC 2.1.2.3, 3.5.4.10
  (6R)-10-formyltetrahydrofolate + 5-amino-1-(5-phospho-beta-D-ribosyl)imidazole-4-carboxamide = 5-formamido-1-(5-phospho-D-ribosyl)imidazole-4-carboxamide + (6S)-5,6,7,8-tetrahydrofolate [RHEA:22192]
  IMP + H2O = 5-formamido-1-(5-phospho-D-ribosyl)imidazole-4-carboxamide [RHEA:18445]
  Evidence for the pathway: by sequence model

Pathway: IMP biosynthesis via de novo pathway (purine metabolism) in Geotalea daltonii (strain DSM 22248 / JCM 15807 / FRC-32) (Geobacter daltonii).
